Reaction: tetracycline,NADPH:oxygen oxidoreductase (11a-hydroxylating)
KEGG reaction R11449

Equation
Tetracycline + NADPH + H+ + Oxygen <=> 11a-Hydroxytetracycline + NADP+ + H2O

Compounds
  H2O (C00001, H2O)
  NADPH (C00005, C21H30N7O17P3)
  NADP+ (C00006, C21H29N7O17P3)
  Oxygen (C00007, O2)
  H+ (C00080, H)
  Tetracycline (C06570, C22H24N2O8)
  11a-Hydroxytetracycline (C21391, C22H24N2O9)

Substrate-product pairs
  Tetracycline / 11a-Hydroxytetracycline (RC03438)

Pathways
  Tetracycline biosynthesis (map00253)

Enzymes
  tetracycline 11a-monooxygenase (EC 1.14.13.231)

Orthologs
  tetracycline 11a-monooxygenase, tetracycline resistance protein (tetX, K18221)

Cross-references
  RHEA: 50007
